Type: metabolite, approved drug

Targets:
- Retinoic acid receptor-α [RARA] (agonist, non-selective; pKd 9.5; human; PMID 3184125, 7791761)
- Retinoic acid receptor-β [RARB] (agonist; pKi 9.7; human; PMID 10964567, 7791761)
- Retinoic acid receptor-γ [RARG] (agonist, selective; pKd 9.0; human; PMID 10964567, 7791761)
- Retinoid X receptor-α [RXRA] (agonist; pIC50 7.1-8.2; human; PMID 8380496, 7791761, 1310260, 8837780, 1309942, 1312497)
- Retinoid X receptor-β (agonist; pIC50 6.9-8.2; PMID 8380496, 7791761, 1310260, 8837780, 1309942, 1312497)
- Retinoid X receptor-γ [RXRG] (agonist; pIC50 7.0-8.0; human; PMID 8380496, 7791761, 1310260, 8837780, 1309942, 1312497)
- vitamin K epoxide reductase complex subunit 1 [VKORC1] (inhibitor, inhibition; human; PMID 10327215, 18374197)

Ligand: alitretinoin